L-arginine biosynthesis in Desulfotalea psychrophila (strain LSv54 / DSM 12343)

Class: Amino-acid biosynthesis

Sub-pathway: L-arginine from L-ornithine and carbamoyl phosphate
Step 1 of 3: Ornithine carbamoyltransferase, gene argF (DP0437), UniProt Q6AR58, EC 2.1.3.3
  carbamoyl phosphate + L-ornithine = L-citrulline + phosphate + H(+) [RHEA:19513]
  Location: Cytoplasm
  Evidence for the pathway: by sequence model
Step 2 of 3: Argininosuccinate synthase, gene argG (DP0436), UniProt Q6AR59, EC 6.3.4.5
  L-citrulline + L-aspartate + ATP = 2-(N(omega)-L-arginino)succinate + AMP + diphosphate + H(+) [RHEA:10932]
  Location: Cytoplasm
  Evidence for the pathway: by sequence model
Step 3 of 3: Argininosuccinate lyase, gene argH (DP0435), UniProt Q6AR60, EC 4.3.2.1
  2-(N(omega)-L-arginino)succinate = fumarate + L-arginine [RHEA:24020]
  Location: Cytoplasm
  Evidence for the pathway: by sequence model

Sub-pathway: L-ornithine and N-acetyl-L-glutamate from L-glutamate and N(2)-acetyl-L-ornithine (cyclic)
Step 1 of 1: Arginine biosynthesis bifunctional protein ArgJ, gene argJ (DP2741), UniProt Q6AJL0, EC 2.3.1.35, 2.3.1.1
  N(2)-acetyl-L-ornithine + L-glutamate = N-acetyl-L-glutamate + L-ornithine [RHEA:15349]
  L-glutamate + acetyl-CoA = N-acetyl-L-glutamate + CoA + H(+) [RHEA:24292]
  Location: Cytoplasm
  Function: Catalyzes two activities which are involved in the cyclic version of arginine biosynthesis: the synthesis of N-acetylglutamate from glutamate and acetyl-CoA as the acetyl donor, and of ornithine by transacetylation between N(2)-acetylornithine and glutamate.
  Evidence for the pathway: by sequence model

Sub-pathway: N(2)-acetyl-L-ornithine from L-glutamate
Step 1 of 4: Arginine biosynthesis bifunctional protein ArgJ, gene argJ (DP2741), UniProt Q6AJL0, EC 2.3.1.35, 2.3.1.1
  N(2)-acetyl-L-ornithine + L-glutamate = N-acetyl-L-glutamate + L-ornithine [RHEA:15349]
  L-glutamate + acetyl-CoA = N-acetyl-L-glutamate + CoA + H(+) [RHEA:24292]
  Location: Cytoplasm
  Function: Catalyzes two activities which are involved in the cyclic version of arginine biosynthesis: the synthesis of N-acetylglutamate from glutamate and acetyl-CoA as the acetyl donor, and of ornithine by transacetylation between N(2)-acetylornithine and glutamate.
  Evidence for the pathway: by sequence model
Step 2 of 4: Acetylglutamate kinase, gene argB (DP0439), UniProt Q6AR56, EC 2.7.2.8
  N-acetyl-L-glutamate + ATP = N-acetyl-L-glutamyl 5-phosphate + ADP [RHEA:14629]
  Location: Cytoplasm
  Evidence for the pathway: by sequence model
Step 3 of 4: N-acetyl-gamma-glutamyl-phosphate reductase, gene argC (DP1325), UniProt Q6ANM0, EC 1.2.1.38
  N-acetyl-L-glutamate 5-semialdehyde + phosphate + NADP(+) = N-acetyl-L-glutamyl 5-phosphate + NADPH + H(+) [RHEA:21588]
  Location: Cytoplasm
  Evidence for the pathway: by sequence model
